Equation: 4-(trimethylamino)butanoyl-CoA + oxidized [electron-transfer flavoprotein] + H(+) = crotonobetainyl-CoA + reduced [electron-transfer flavoprotein]
Left side:
- 4-(trimethylamino)butanoyl-CoA [γ-butyrobetainyl-CoA(3−)]: CHEBI:61513; formula C28H46N8O17P3S, charge -3; SMILES CC(C)(COP(=O)([O-])OP(=O)([O-])OC[C@H]1O[C@@H](n2cnc3c(N)ncnc32)[C@H](O)[C@@H]1OP(=O)([O-])[O-])[C@@H](O)C(=O)NCCC(=O)NCCSC(=O)CCC[N+](C)(C)C
- oxidized [electron-transfer flavoprotein]: GENERIC:10685; reactive part FAD (CHEBI:57692)
- H(+) [hydron]: CHEBI:15378; formula H, charge 1; SMILES [H+]
Right side:
- crotonobetainyl-CoA [(E)-4-(trimethylammonio)but-2-enoyl-CoA(3−)]: CHEBI:60933; formula C28H44N8O17P3S, charge -3; SMILES CC(C)(COP(=O)([O-])OP(=O)([O-])OC[C@H]1O[C@@H](n2cnc3c(N)ncnc32)[C@H](O)[C@@H]1OP(=O)([O-])[O-])[C@@H](O)C(=O)NCCC(=O)NCCSC(=O)/C=C/C[N+](C)(C)C
- reduced [electron-transfer flavoprotein]: GENERIC:10686; reactive part FADH2 (CHEBI:58307)
Reaction SMILES (left to right): CC(C)(COP(=O)([O-])OP(=O)([O-])OC[C@H]1O[C@@H](N2C=NC3=C2N=CN=C3N)[C@H](O)[C@@H]1OP(=O)([O-])[O-])[C@@H](O)C(=O)NCCC(=O)NCCSC(=O)CCC[N+](C)(C)C.CC1=CC2=C(C=C1C)N(C[C@H](O)[C@H](O)[C@H](O)COP(=O)([O-])OP(=O)([O-])OC[C@H]1O[C@@H](N3C=NC4=C3N=CN=C4N)[C@H](O)[C@@H]1O)C1=NC(=O)[N-]C(=O)C1=N2.[H+]>>CC(C)(COP(=O)([O-])OP(=O)([O-])OC[C@H]1O[C@@H](N2C=NC3=C2N=CN=C3N)[C@H](O)[C@@H]1OP(=O)([O-])[O-])[C@@H](O)C(=O)NCCC(=O)NCCSC(=O)/C=C/C[N+](C)(C)C.CC1=CC2=C(C=C1C)N(C[C@H](O)[C@H](O)[C@H](O)COP(=O)([O-])OP(=O)([O-])OC[C@H]1O[C@@H](N3C=NC4=C3N=CN=C4N)[C@H](O)[C@@H]1O)C1=C(N2)C(=O)NC(=O)N1
Status: approved, chemically balanced.

Enzymes curated in Swiss-Prot (44 proteins, 44 organisms):
- Escherichia coli (strain K12): caiA (P60584; experimental; PMID:10978161)
- Citrobacter koseri (strain ATCC BAA-895 / CDC 4225-83 / SGSC4696): caiA (A8ALR4; by sequence model)
- Escherichia coli (strain 55989 / EAEC): caiA (B7L4G2; by sequence model)
- Escherichia coli (strain ATCC 8739 / DSM 1576 / NBRC 3972 / NCIMB 8545 / WDCM 00012 / Crooks): caiA (B1IRD7; by sequence model)
- Escherichia coli (strain K12 / DH10B): caiA (B1XBG4; by sequence model)
- Escherichia coli (strain K12 / MC4100 / BW2952): caiA (C4ZPW5; by sequence model)
- Escherichia coli (strain SE11): caiA (B6HYZ0; by sequence model)
- Escherichia coli (strain SMS-3-5 / SECEC): caiA (B1LFX2; by sequence model)
- Escherichia coli (strain UTI89 / UPEC): caiA (Q1RGF9; by sequence model)
- Escherichia coli O127:H6 (strain E2348/69 / EPEC): caiA (B7UI85; by sequence model)
- Escherichia coli O139:H28 (strain E24377A / ETEC): caiA (A7ZHD0; by sequence model)
- Escherichia coli O157:H7: caiA (P60586; by sequence model)
- Escherichia coli O157:H7 (strain EC4115 / EHEC): caiA (B5YYD3; by sequence model)
- Escherichia coli O17:K52:H18 (strain UMN026 / ExPEC): caiA (B7N7R4; by sequence model)
- Escherichia coli O1:K1 / APEC: caiA (A1A789; by sequence model)
- Escherichia coli O45:K1 (strain S88 / ExPEC): caiA (B7MAG2; by sequence model)
- Escherichia coli O6:H1 (strain CFT073 / ATCC 700928 / UPEC): caiA (P60585; by sequence model)
- Escherichia coli O6:K15:H31 (strain 536 / UPEC): caiA (Q0TLV0; by sequence model)
- Escherichia coli O7:K1 (strain IAI39 / ExPEC): caiA (B7NHE3; by sequence model)
- Escherichia coli O8 (strain IAI1): caiA (B7M0D6; by sequence model)
- Escherichia coli O81 (strain ED1a): caiA (B7MNP6; by sequence model)
- Escherichia coli O9:H4 (strain HS): caiA (A7ZVY9; by sequence model)
- Escherichia fergusonii (strain ATCC 35469 / DSM 13698 / CCUG 18766 / IAM 14443 / JCM 21226 / LMG 7866 / NBRC 102419 / NCTC 12128 / CDC 0568-73): caiA (B7LWN0; by sequence model)
- Proteus mirabilis (strain HI4320): caiA (B4EY23; by sequence model)
- Proteus sp. (strain LE138): caiA (Q8GB20; by sequence model)
- Salmonella agona (strain SL483): caiA (B5F752; by sequence model)
- Salmonella arizonae (strain ATCC BAA-731 / CDC346-86 / RSK2980): caiA (A9MQH5; by sequence model)
- Salmonella choleraesuis (strain SC-B67): caiA (Q57TI8; by sequence model)
- Salmonella dublin (strain CT_02021853): caiA (B5FHG7; by sequence model)
- Salmonella enteritidis PT4 (strain P125109): caiA (B5R1R2; by sequence model)
- Salmonella gallinarum (strain 287/91 / NCTC 13346): caiA (B5RGA6; by sequence model)
- Salmonella heidelberg (strain SL476): caiA (B4TIH2; by sequence model)
- Salmonella newport (strain SL254): caiA (B4T6J8; by sequence model)
- Salmonella paratyphi A (strain AKU_12601): caiA (B5BL57; by sequence model)
- Salmonella paratyphi A (strain ATCC 9150 / SARB42): caiA (Q5PIN6; by sequence model)
- Salmonella paratyphi B (strain ATCC BAA-1250 / SPB7): caiA (A9MYJ9; by sequence model)
- Salmonella paratyphi C (strain RKS4594): caiA (C0Q4L5; by sequence model)
- Salmonella schwarzengrund (strain CVM19633): caiA (B4TWR6; by sequence model)
- Salmonella typhi: caiA (Q8Z9L2; by sequence model)
- Salmonella typhimurium (strain LT2 / SGSC1412 / ATCC 700720): caiA (Q8ZRX2; by sequence model)
- Shigella dysenteriae serotype 1 (strain Sd197): caiA (Q32K58; by sequence model)
- Shigella flexneri: caiA (P60587; by sequence model)
- Shigella flexneri serotype 5b (strain 8401): caiA (Q0T8F5; by sequence model)
- Shigella sonnei (strain Ss046): caiA (Q3Z5W9; by sequence model)

Literature: PMID:10209289, PMID:12081978, PMID:8060125, PMID:10978161

Enzyme classification: EC 1.3.8.13, crotonobetainyl-CoA reductase
Cross-references: EcoCyc CROBETREDUCT-RXN; MetaCyc CROBETREDUCT-RXN
Rhea entry RHEA:51584.
